A KEGG ortholog group

Pathways:
- Toll and Imd signaling pathway (map04624)

The ortholog described above: immune deficiency
KEGG ortholog K20699
Symbol: IMD

Genes in model organisms:
- Drosophila melanogaster (fruit fly): imd

References:
- Georgel P et al. Drosophila immune deficiency (IMD) is a death domain protein that activates antibacterial defense and can promote apoptosis. Dev Cell 1:503-14 (2001) PMID:11703941
